aristolochic acid I (part 3 of 4)
Homo sapiens, Comparative Toxicogenomics Database, MeSH C000228

- SUPT6H, SURF6, SUSD2, SV2A, SWI5, SWINGN, SYCE1, SYMPK, SYN3, SYNE4, SYNJ2, SYNPO2L, SYT15, SYT2, SYT5, SYTL1, SYVN1, SZRD1, SZT2, TAC3, TACR2, TADA3, TAF12, TAF1A-AS1, TAF1C, TAF6, TAF7, TAGLN3, TAOK2, TAP1, TAP2, TAS1R2, TAS1R3, TAS2R4, TAS2R5, TAS2R6P, TBC1D10A, TBC1D10B, TBC1D17, TBC1D24, TBC1D29P, TBC1D3L, TBC1D3P6, TBCC, TBKBP1, TBR1, FASTKD4, TBX19, TBX2, TBX3, TBXA2R, TCAP, TCEA2, TCEAL1, TCEANC2, TCOF1, TDRD12, TEKT2, TEKT4P2, TEN1-CDK3, TENT5B, TENT5C, TEP1, TEPSIN, TERB1, TERF2, TERF2IP, TEX14, TEX19, TEX261, TEX29, TEX52, TFAP2E, TFCP2L1, TFE3, TFEB, TFPT, TGIF2P1, TGM1, TGM2, TGM4, TGM5, THAP10, THAP2, THAP3, THEM4, THEM5, THEMIS2, THNSL2, THOP1, TICAM1, TICAM2, TIMM17A, TIMM29, TIMM44, TIMMDC1, TIMP2, TINAGL1, TINCR, TJAP1, TJP3, TLE1, TLN1, TLNRD1, TLX2, TM4SF1, TM4SF4, TMC4, TMC6, TMCC2, TMCC3, TMCO2, TMED6, TMEM109, TMEM115, TMEM121B, TMEM132A, TMEM139, TMEM140, TMEM147-AS1, TMEM158, TMEM169, TMEM171, STING1, TMEM187, TMEM191B, TMEM191C, TMEM198, TMEM217, TMEM222, TMEM236, TMEM240, TMEM253, TMEM255B, TMEM259, TMEM269, TMEM38A, TMEM45B, TMEM52B, TMEM63B, TMEM70, TMEM79, TMEM80, TMEM81, TMEM86B, TMEM88, TMEM89, TMPRSS5, TMPRSS6, TMT1A (PMID 33212167)
- TMUB1, TNC, TNF, TNFAIP2, TNFAIP3, TNFRSF10A, TNFRSF10B, TNFRSF10D, TNFRSF11A, TNFRSF13C, TNFRSF18, TNFRSF1B, TNFRSF25, TNFRSF4, TNFRSF9, TNFSF12, TNFSF13, TNFSF13B, TNFSF14, TNFSF9, TNIP2, TNK1, TNK2, TNNC2, TNNT2, TNPO2, TNRC18, TNXA, TNXB, TOB1, TOB1-AS1, TOB2, TOLLIP, TOM1L2, TOMM34, TONSL, TOP3A, TOR2A, TOR4A, TP53, TP53I3, TP53INP2, TP53RK, TP53TG1, TP53TG5, TPD52L2, TPGS1, TPI1P2, TPM2, TPRA1, TPRG1L, TPRN, TPRX1, TPST2, TRABD, TRAF1, TRAF4, TRAFD1, TRAIP, TRAM2-AS1, TRAPPC2L, TRAPPC3, TRAPPC5, TRAPPC6A, TRARG1, TREH, TREM2, TREML1, TREX2, TRIM11, TRIM16, TRIM16L, TRIM25, TRIM26, TRIM28, TRIM3, TRIM39, TRIM4, TRIM46, TRIM47, TRIM54, TRIM55, TRIM6, TRIM60P18, TRIM66, TRIM67, TRIM72, TRIM73, TRIM74, TRIM8, TRIP6, TRIR, TRMT1, TRMT44, TRMT61A, MT-TN, MT-TY, TRPC5, TRPC7, TRPC7-AS1, TRPM2, TRPM4, TRPV1, TRPV2, TRPV3, TSC2, TSC22D4, TSEN34, TSEN54, TSGA10IP, TSPAN17, TSPAN4, TSPO, TSPOAP1, TSPOAP1-AS1, TSPYL3, TSPYL2, TSPYL5, TSSK4, TSSK5P, TSSK6, TST, TTC23L, TTC24, TTC28-AS1, TTC38, TTC39A, TTC9B, TTC9C, TTLL10, TTLL3, TTLL9, TTYH1, TTYH2, TUBA4A, TUBB1, TUBB2A, TUBB3, TUBB4A, TUBB4AP1, TUBB7P, TUBG1, TUBG2, TUFT1, TULP2, TUT1, TWIST1, TWNK, TXNL4B, TXNRD2 (PMID 33212167)
- TYK2, TYRO3, UAP1L1, UBA52P8, UBALD1, UBALD2, UBAP1L, UBB, UBC, UBE2FP3, UBE2H, UBE2J2, UBE2M, UBE2Q1, UBE2S, UBE2SP1, UBFD1, UBN1, UBOX5, UBQLN1-AS1, UBQLN4, UBTD1, UCKL1-AS1, UCN, UCN2, UCP3, UFD1, ULBP2, ULBP3, ULK1, ULK3, UMPS, UNC13D, UNC45A, UNC5CL, UPF1, UPK1A, UPK3B, UPP1, UQCC1, UQCC4, URB1, URGCP, UROD, USF1, USP11, USP19, USP2, USP20, USP32P3, USP35, USP43, USP49, USP6, UTP25, VAMP5, VAMP8, VAMP9P, VARS2, VASN, VASP, VDAC1P8, VDR, VHLL, VILL, VPS11, VPS16, VPS18, VPS33B-DT, VPS37B, VPS53, VSIR, VSNL1, VSTM5, VWA2, VWA3A, VWA5B2, VWA7, VWCE, WAKMAR2, WARS2-AS1, WAS, WASH2P, WASH3P, WASH6P, WASH8P, WASHC1, WASHC2EP, WBP2, WDR31, WDR53, WDR55, WDR62, WDR74, WDR81, WDR83, WDR88, WDR97, WFDC3, WFIKKN1, WFS1, WHAMM, WHR1, WIPF3, WIZ, WNK4, WNT16, WNT4, WNT8B, WNT9A, WRNIP1, WSCD1, WTIP, XAB2, XDH, XPNPEP3, YAP1P1, YJEFN3, YJU2B, YKT6, YTHDF1, ZBED1, ZBED5-AS1, ZBTB11-AS1, ZBTB17, ZBTB40, ZC3H12A, ZC3H12D, ZC3H18, ZC3H7B, ZC3H8, ZCWPW1, ZDHHC1, ZDHHC11, ZDHHC18, ZDHHC4, ZFAND2A, ZFAS1, ZFHX2, ZFP41, ZFR2, ZFTRAF1, ZFYVE1, ZFYVE19, ZFYVE26, ZFYVE27, ZGLP1, ZIK1, ZIM2-AS1, ZKSCAN5 (PMID 33212167)
- ZMIZ1-AS1, ZMYND10, ZNF101P2, ZNF134, ZNF142, ZNF205, ZNF211, ZNF213, ZNF232-AS1, ZNF233, ZNF251, ZNF26, ZNF263, ZNF274, ZNF276, ZNF282, ZNF296, ZNF317, ZNF324, ZNF329, ZNF331, ZNF335, ZNF346, ZNF383, ZNF385A, ZNF385C, ZNF394, ZNF408, ZNF425, ZNF426, ZNF426-DT, ZNF428, ZNF433, ZNF433-AS1, ZNF44, ZNF442, ZNF468, ZNF473, ZNF490, ZNF497, ZNF500, ZNF503, ZNF503-AS2, ZNF512B, ZNF513, ZNF514, ZNF517, ZNF524, ZNF530, ZNF542P, ZNF547, ZNF560, ZNF574, ZNF578, ZNF579, ZNF596, ZNF598, ZNF610, ZNF622, ZNF653, ZNF667-AS1, ZNF668, ZNF670-ZNF695, ZNF671, ZNF688, ZNF697, ZNF702P, ZNF703, ZNF707, ZNF709, ZNF710-AS1, ZNF718, ZNF74, ZNF763, ZNF773, ZNF774, ZNF778, ZNF788P, ZNF790-AS1, ZNF799, ZNF8, ZNF843, ZNF844, ZNF84-DT, ZNF862, ZNFX1, ZNRF2P1, ZP3, ZPR1, ZSCAN10, ZSCAN12P1, ZSCAN18, ZSCAN25, ZSCAN31, ZSWIM1, ZSWIM3, ZSWIM8, ZSWIM9, ZWINT, ZZEF1 (PMID 33212167)
- ACTA2, C3AR1, TGFB1 (PMID 31048001)
- CXCL12, IL1B, LRG1 (PMID 34677723)
- HMOX1, PMAIP1 (PMID 26260164)
- GREM1 (PMID 22525892)
- VEGFA (PMID 21554934)

Aristolochic acid I results in increased expression of protein:
- AAMP, AASDHPPT, ABHD10, ABHD14B, ABHD5, ACADVL, ACP1, ACSF2, ACTL6A, ACTN1, ACTN4, ACTR10, ADH5, ADK, ADO, ADPRS, AGL, AHCY, AIDA, AK3, AK6, AKR1A1, AKR1B1, AKR7A2, ALDH1B1, ALDH5A1, ANGPTL4, ANKRD46, ANLN, ARPC1A, ASAP3, ATIC, ATP5F1B, ATP5F1D, ATP6V1A, ATP6V1C1, BAG5, BCCIP, BLVRA, BUB3, CA2, CAP1, CBR1, CCNA2, CCNB1, CCND3, CDC20, CDC27, CDC37, CDC7, CDCP1, CDK6, CFAP161, CKAP2, CMAS, CMPK1, CMTR2, CPOX, CRAT, CRYZ, CSNK2A1, CSNK2A2, CTSC, CUTA, CYCS, DCPH1, DCPS, DCTN4, DHFR, DPP3, DPP9, DRG2, DYNC1I2, EARS2, ECI1, EEF1A2, EEF1B2, EEF1D, EEF1G, EEF2, EIF2D, EIF2S1, EIF5, EIF6, EML4, ENO1, ENO2, ENOPH1, EPHA2, ESD, ETFA, EZR, SACK1D, FARS2, FBXO30, FN3KRP, FTO, FUCA2, G6PD, GARS1, GART, GBE1, GBP1, GDI2, GFM1, GFUS, GLOD4, GLS, GLUD2, GNE, GNPDA1, GOT1, GOT2, GPI, GSS, GSTM3, GSTO1, GSTP1, HADH, HAGH, HARS1, HARS2, HIBCH, HK1, HMCES, HMGCL, HPF1, HPRT1, HSD17B10, HSDL2, HSPA1B, HSPA4, IBA57, IDE, IDH1, IDH3B, IDI1, IFIT1B, IFT27, INPP1, ISG15, ITGB2, POGLUT3, KIF11, KIF5C, KLHDC3, KRT80, LANCL1, LAP3, LCMT1 (PMID 33212167)
- LDOC1, LGALS3, LIMK1, LRRC58, LRRC70, LSR, LYPLA1, MAGOHB, MAPK1, MCTS1, ME1, ME2, METAP1, METAP2, METTL14, MKNK1, MMUT, MOB2, MSL1, MSN, MSRA, MTHFD1, MTX3, MYD88, MYG1, NAA50, NAE1, NAMPT, NAT1, NFU1, NGLY1, NIPSNAP3A, NMT1, NPEPL1, NQO1, NRDC, NSF, NT5DC1, NUDT2, NUTF2, OAT, OGDH, OGFOD1, OLA1, OR5AC2, OSGEP, OXNAD1, PA2G4, PARP9, PBDC1, PCMT1, PCMTD1, PDIA3, PDPR, PEPD, PEX3, PFN1, PFN2, PGAM1, PGD, PIP4K2C, PITHD1, PKM, PLEKHA3, PMM2, PNP, PPAT, PPCS, PPID, PPIF, PPIL4, PPP1CB, PPP1R7, PPP2CA, PPP2CB, PPP2R2A, PPP4C, PPP5C, PRCP, PRDX6, PREP, PREPL, PRPS1, PRPS2, PRR11, PRR14L, PRTFDC1, PSAT1, PSMA1, PSMA2, PSMA4, PSMA5, PSMA6, PSMB1, PSMB2, PSMB3, PSMB4, PSMB5, PSMB6, PSMB7, PSMB8, PSMD12, PSMG4, PTBP2, PTGR1, PTPA, PTX3, QDPR, QRSL1, RAB35, RAE1, RB1, RCC2, RETSAT, REXO2, RIOK3, RLIG1, RNF10, RNF14, RNF149, ROCK2, RPE, RRM2, RWDD4, SCRN1, SCRN3, SDF4, SEPTIN11, SERPINB1, SFN, SGTA, SHCBP1, SLC4A1AP, SLFN5, SMS, SMTN, SOD2, STK38, STRAP, TACC3, TAGLN3, TALDO1, TARS1, THAP12, THEM4, THUMPD1, THYN1, TIGAR, TK1, TOPBP1 (PMID 33212167)
- TPI1, TRMT11, TRMT61A, TTLL12, TWF1, TXNDC17, TXNL1, TXNL4B, TXNRD1, TXNRD2, UBA1, UBA2, UBE2K, UBE2S, UBLCP1, UCHL1, UEVLD, UFM1, UGDH, UGP2, ULBP2, UQCC1, UROD, USP11, UTP25, WARS1, XPNPEP1, YARS1, YWHAB, YWHAG, YWHAH, YWHAZ, TSLIG1, NOAZFP (PMID 33212167)
- ACTA2, BAX, C3AR1, CASP3, TGFB1 (PMID 31048001)
- CDH2, SNAI1, VIM (PMID 32898628)
- COL1A2, FN1, IDO1 (PMID 39547317)
- HAVCR1, LRG1, NOX4 (PMID 34677723)
- EPAS1, VEGFA (PMID 21554934)
- GREM1 (PMID 22525892)
- HMOX1 (PMID 26260164)

Aristolochic acid I results in decreased expression of protein:
- ADAMTS1, ADAT1, ADGRG1, ADNP, AHNAK2, ALCAM, ANXA5, APP, ARHGAP12, ARHGAP4, ARID2, ARV1, B4GALT7, BCKDK, BCL9L, BDH1, BMS1, BRD1, BTF3, C12orf57, C1orf35, C1QL1, CACNA2D1, CAVIN3, CCBE1, CCDC137, CCDC80, CCN2, CD151, CDCA7, CEP55, CERS1, CHCHD2, CHEK1, CHMP2A, CIZ1, CLCC1, CLDN11, IFT38, CMSS1, CNST, COA3, COL18A1, COQ8A, COX20, CRISPLD2, CTCF, CTSA, CTTN, CUX1, CYBA, CYBC1, DAPK1, DCAF11, DCDC2, DIAPH2, DMAP1, DVL2, EBI3, ECM1, EHMT2, EWSR1, FADS1, FAM162A, FAM193B, TASOR2, FDFT1, FIS1, FLOT1, FN1, FOSL2, FOXP1, FUS, GFRA1, GGCX, GGT1, GNG5, GNL3L, GOLIM4, GPX8, GTF2A1, GTPBP2, GTPBP4, GYS1, H1-10, H2BC21, H3-7, H3C13, HAVCR1, HSPG2, IKBIP, IRS2, ITGA1, JMJD1C, KATNB1, KIF14, KNOP1, KRT10, KRT14, L1CAM, LAMA5, LGALS3BP, LMF2, LMNB1, LOX, LOXL2, LPCAT1, LPIN3, MARCKS, MATN2, MAZ, MBD1, MCFD2, MEA1, MED13L, MGAT5, MICOS10, MORC4, MPI, MRC2, MRPL19, MRPS28, MRPS31, MRPS35, MYBBP1A, N4BP2L2, NAT10, NBAS, NCKIPSD, NDUFB1, NELFE, NFS1, NOP53, NOP9, NRG1, ORC1, OSMR, OVCA2, PBXIP1, PDE11A, PEG10, PGAM5, PHF3, PHLDB1, PKD2, PLEKHG4, PLK2, PML, PNO1, POLA2 (PMID 33212167)
- POLD2, PRRC2C, PSIP1, PYCARD, RABAC1, RACGAP1, RAD23A, RBM15B, RBM34, REEP6, RNF5, ROMO1, RPL18, RPL18A, RPL21, RPL23, RPL23A, RPL26L1, RPL27, RPL27A, RPL3, RPL30, RPL34, RPL35A, RPL36, RPL36AL, RPL37, RPL37A, RPL38, RPL6, RPL7A, RPL8, RPLP1, RPS11, RPS13, RPS14, RPS2, RPS21, RPS24, RPS27L, RPS7, SBNO2, SCAF1, SCAF11, SCEL, SEC62, SEMA3C, SEMA3F, SERPINE1, SETX, SF3B4, SH3GLB2, SLC19A1, SLC25A11, SLC2A13, SLC35B2, SLC37A4, SLC39A14, SMARCE1, SMYD3, SNAI1, SON, SP1, SP3, SPATS2L, SQLE, SRFBP1, SRI, SRRM2, STAT1, STAU2, STXBP4, SUN1, SUN2, SURF1, SYNE2, TADA1, TAF6L, TBL2, TCEAL5, TGFB2, TGM2, THRAP3, TMA16, TMBIM6, TMEM101, TMEM165, TMEM214, TMEM230, TMEM41B, TNFRSF19, TRIOBP, TSPAN31, TSPAN9, TTYH3, TUBGCP5, TYSND1, UBE3A, USE1, UTP11, UTP14A, WDR46, YBX2, ZC3H11A, ZFP36L1, ZFYVE9, ZMAT2, ZMIZ1, ZNF460, ZNF608 (PMID 33212167)
- ROBO1, ROBO2, SLIT2 (PMID 30381256)
- BCL2, CDH1 (PMID 31048001)
- BLCAP (PMID 29655784)

Aristolochic acid I results in increased secretion of protein:
- C3, IL6, TNF (PMID 31048001)

Aristolochic acid I results in increased phosphorylation of protein:
- MAPK1, MAPK3 (PMID 21300145)
- EIF2S1 (PMID 22445861)

Aristolochic acid I results in decreased expression of protein modified form:
- SMAD1, SMAD5, SMAD9 (PMID 22525892)

Aristolochic acid I results in increased expression of:
- DDIT3, HSPA5 (PMID 22445861)

Aristolochic acid I results in increased activity of protein:
- CASP3 (PMID 21300145)

Aristolochic acid I results in increased expression of protein modified form:
- CASP3 (PMID 34677723)

Aristolochic acid I results in increased splicing of mRNA:
- XBP1 (PMID 22445861)

Interactions in context:
- [aristolochic acid I co-treated with aristolochic acid II] results in increased expression of ACTA2 mRNA (PMID 25663515)
- epacadostat inhibits the reaction [aristolochic acid I results in increased expression of ACTA2 protein] (PMID 39547317)
- GREM1 mutant form inhibits the reaction [aristolochic acid I results in increased expression of ACTA2 protein] (PMID 22525892)
- epacadostat inhibits the reaction [aristolochic acid I results in increased expression of BAX protein] (PMID 39547317)
- epacadostat inhibits the reaction [aristolochic acid I results in decreased expression of BCL2 protein] (PMID 39547317)
- Decitabine inhibits the reaction [aristolochic acid I results in decreased expression of BLCAP mRNA] (PMID 29655784)
- Decitabine inhibits the reaction [aristolochic acid I results in decreased expression of BLCAP protein] (PMID 29655784)
- aristolochic acid I results in decreased expression of and results in decreased activity of BMP7 protein (PMID 22525892)
- BMP7 protein inhibits the reaction [[aristolochic acid I co-treated with aristolochic acid II] results in increased expression of CTNNB1 protein] (PMID 25663515)
- BMP7 protein inhibits the reaction [[aristolochic acid I co-treated with aristolochic acid II] results in increased expression of VIM protein] (PMID 25663515)
- BMP7 protein promotes the reaction [[aristolochic acid I co-treated with aristolochic acid II] results in increased expression of VIM protein] (PMID 25663515)
- BMP7 protein results in decreased susceptibility to aristolochic acid I (PMID 22525892)
- GREM1 mutant form inhibits the reaction [aristolochic acid I results in decreased activity of BMP7 protein] (PMID 22525892)
- GREM1 protein inhibits the reaction [BMP7 protein results in decreased susceptibility to aristolochic acid I] (PMID 22525892)
- Acetylcysteine inhibits the reaction [aristolochic acid I results in increased activity of CASP3 protein] (PMID 21300145)
- Glutathione inhibits the reaction [aristolochic acid I results in increased activity of CASP3 protein] (PMID 21300145)
- [aristolochic acid I co-treated with aristolochic acid II] results in decreased expression of CDH1 mRNA (PMID 25663515)
- GREM1 mutant form inhibits the reaction [aristolochic acid I results in decreased expression of CDH1 protein] (PMID 22525892)
- epacadostat inhibits the reaction [aristolochic acid I results in increased expression of COL1A2 protein] (PMID 39547317)
- [aristolochic acid I co-treated with aristolochic acid II] results in decreased expression of CTNNB1 protein (PMID 25663515)
- CYP1A1 protein results in increased metabolism of aristolochic acid I (PMID 26845733)
- CYP1A1 protein results in increased oxidation of aristolochic acid I (PMID 22086975)
- [CYP1A1 protein results in increased oxidation of aristolochic acid I] which results in increased chemical synthesis of aristolochic acid I metabolite (PMID 22086975)
- CYP1A1 protein results in increased reduction of and results in increased activity of aristolochic acid I (PMID 22086975)
- Oxygen deficiency affects the reaction [CYP1A1 protein results in increased metabolism of aristolochic acid I] (PMID 26845733)
- CYP1A2 protein results in increased chemical synthesis of aristolochic acid I metabolite (PMID 22086975)
- CYP1A2 protein results in increased metabolism of aristolochic acid I (PMID 26845733)
- CYP1A2 protein results in increased oxidation of aristolochic acid I (PMID 22086975)
- [CYP1A2 protein results in increased oxidation of aristolochic acid I] which results in increased chemical synthesis of aristolochic acid I metabolite (PMID 22086975)
- CYP1A2 protein results in increased reduction of and results in increased activity of aristolochic acid I (PMID 22086975)
- Oxygen deficiency affects the reaction [CYP1A2 protein results in increased metabolism of aristolochic acid I] (PMID 26845733)
- [aristolochic acid I co-treated with aristolochic acid II] results in increased secretion of FN1 protein (PMID 25663515)
- epacadostat inhibits the reaction [aristolochic acid I results in increased expression of FN1 protein] (PMID 39547317)
- GREM1 mutant form inhibits the reaction [aristolochic acid I results in decreased expression of SMAD1 protein modified form] (PMID 22525892)
- GREM1 mutant form inhibits the reaction [aristolochic acid I results in decreased expression of SMAD5 protein modified form] (PMID 22525892)
- GREM1 mutant form inhibits the reaction [aristolochic acid I results in decreased expression of SMAD9 protein modified form] (PMID 22525892)
- [LRG1 protein results in increased susceptibility to aristolochic acid I] which results in increased expression of HAVCR1 protein (PMID 34677723)
- TGFBR1 mRNA promotes the reaction [[LRG1 protein results in increased susceptibility to aristolochic acid I] which results in increased expression of HAVCR1 protein] (PMID 34677723)
- epacadostat inhibits the reaction [aristolochic acid I results in increased expression of IDO1 protein] (PMID 39547317)
- [aristolochic acid I co-treated with aristolochic acid II] results in increased secretion of IL6 protein (PMID 25663515)
- LRG1 protein results in increased susceptibility to aristolochic acid I (PMID 34677723)
- [LRG1 protein results in increased susceptibility to aristolochic acid I] which results in increased expression of NOX4 protein (PMID 34677723)
- TGFBR1 mRNA promotes the reaction [LRG1 protein results in increased susceptibility to aristolochic acid I] (PMID 34677723)
- TGFBR1 mRNA promotes the reaction [[LRG1 protein results in increased susceptibility to aristolochic acid I] which results in increased expression of NOX4 protein] (PMID 34677723)
- aristolochic acid I inhibits the reaction [SLIT2 protein results in increased expression of NCK1 mRNA] (PMID 30381256)
- aristolochic acid I inhibits the reaction [SLIT2 protein results in increased expression of NCK1 protein] (PMID 30381256)
- NCK1 protein inhibits the reaction [aristolochic acid I inhibits the reaction [SLIT2 protein results in increased activity of RAC1 protein]] (PMID 30381256)
- NCK1 protein inhibits the reaction [aristolochic acid I inhibits the reaction [SLIT2 protein results in increased expression of NCK2 mRNA]] (PMID 30381256)
- NCK1 protein inhibits the reaction [aristolochic acid I inhibits the reaction [SLIT2 protein results in increased expression of NCK2 protein]] (PMID 30381256)
- aristolochic acid I inhibits the reaction [SLIT2 protein results in increased expression of NCK2 mRNA] (PMID 30381256)
- aristolochic acid I inhibits the reaction [SLIT2 protein results in increased expression of NCK2 protein] (PMID 30381256)
- [aristolochic acid I co-treated with Dicumarol] results in increased expression of NQO1 protein (PMID 33938965)
- aristolochic acid I inhibits the reaction [Dicumarol results in decreased activity of NQO1 protein] (PMID 33938965)
- POR protein results in increased metabolism of aristolochic acid I (PMID 26845733)
- [aristolochic acid I co-treated with aristolochic acid II] results in decreased expression of PRKAA1 mRNA (PMID 32119997)
- aristolochic acid I inhibits the reaction [SLIT2 protein results in increased activity of RAC1 protein] (PMID 30381256)
- aristolochic acid I inhibits the reaction [4-phenylenediamine results in increased phosphorylation of RELA protein] (PMID 31226360)
- aristolochic acid I inhibits the reaction [Dinitrochlorobenzene results in increased phosphorylation of RELA protein] (PMID 31226360)
- aristolochic acid I inhibits the reaction [SLC22A11 results in increased uptake of estrone sulfate] (PMID 19643159)
- aristolochic acid I promotes the reaction [SLC22A11 results in increased export of p-Aminohippuric Acid] (PMID 19643159)
- aristolochic acid I inhibits the reaction [SLC22A6 results in increased uptake of p-Aminohippuric Acid] (PMID 19643159)
- aristolochic acid I promotes the reaction [SLC22A6 results in increased export of p-Aminohippuric Acid] (PMID 19643159)
- [wedelolactone results in decreased activity of SLC22A6 protein] which results in increased susceptibility to and results in increased activity of aristolochic acid I (PMID 32159797)
- [wogonin results in decreased activity of SLC22A6 protein] which results in increased susceptibility to and results in increased activity of aristolochic acid I (PMID 32159797)
- aristolochic acid I inhibits the reaction [SLC22A8 results in increased uptake of estrone sulfate] (PMID 19643159)
- aristolochic acid I promotes the reaction [SLC22A8 results in increased export of p-Aminohippuric Acid] (PMID 19643159)
- [wedelolactone results in decreased activity of SLC22A8 protein] which results in increased susceptibility to and results in increased activity of aristolochic acid I (PMID 32159797)
- [wogonin results in decreased activity of SLC22A8 protein] which results in increased susceptibility to and results in increased activity of aristolochic acid I (PMID 32159797)
- SULT1A1 protein results in increased metabolism of and results in increased susceptibility to aristolochic acid I (PMID 27207664)
- SULT1A1 protein results in increased metabolism of and results in increased susceptibility to aristolochic acid I metabolite (PMID 27207664)
- aristolochic acid I results in increased expression of and results in increased phosphorylation of TP53 protein (PMID 33938965)
- chetomin inhibits the reaction [aristolochic acid I results in increased expression of VEGFA protein] (PMID 21554934)
- mithramycin A inhibits the reaction [aristolochic acid I results in increased expression of VEGFA mRNA] (PMID 21554934)
- mithramycin A inhibits the reaction [aristolochic acid I results in increased expression of VEGFA protein] (PMID 21554934)
- [aristolochic acid I co-treated with aristolochic acid II] results in increased expression of VIM protein (PMID 25663515)

Effects on cell and tissue processes:
- aristolochic acid I results in decreased AMP biosynthetic process, in Kidney Cortex, Kidney Tubules, Proximal, Epithelial Cells, Cell Line (PMID 38428544)
- aristolochic acid I results in increased apoptotic process, in Kidney Tubules, Proximal, Cell Line, Transformed (PMID 31048001)
- aristolochic acid I results in increased apoptotic process, in Kidney, Cell Line, Transformed (PMID 39547317)
- epacadostat inhibits the reaction [aristolochic acid I results in increased apoptotic process], in Kidney, Cell Line, Transformed (PMID 39547317)
- aristolochic acid I metabolite affects ATP biosynthetic process, in HCT116 Cells (PMID 35435491)
- aristolochic acid I affects ATP metabolic process, in Hep G2 Cells, Intracellular Space (PMID 39426658)
- [aristolochic acid I affects ATP metabolic process] which results in increased abundance of Adenosine Triphosphate, in Hep G2 Cells, Intracellular Space (PMID 39426658)
- AG 1879 inhibits the reaction [aristolochic acid I results in increased cell chemotaxis], in Hep G2 Cells (PMID 39426658)
- aristolochic acid I results in increased cell chemotaxis, in Hep G2 Cells (PMID 39426658)
- MitoTEMPO inhibits the reaction [aristolochic acid I results in increased cell chemotaxis], in Hep G2 Cells (PMID 39426658)
- aristolochic acid I results in decreased cell growth, in Kidney, Cells, Cultured (PMID 30940547)
- aristolochic acid I affects cellular metabolic process, in Kidney, Cell Line (PMID 33212167)
- [aristolochic acid I affects cellular metabolic process] which results in decreased abundance of 3-amino-1,4-dimethyl-5H-pyrido(4,3-b)indole, in Kidney, Cell Line (PMID 33212167)
- [aristolochic acid I affects cellular metabolic process] which results in decreased abundance of 4-phenylbutyric acid, in Kidney, Cell Line (PMID 33212167)
- [aristolochic acid I affects cellular metabolic process] which results in decreased abundance of alpha-curcumene, in Kidney, Cell Line (PMID 33212167)
- [aristolochic acid I affects cellular metabolic process] which results in decreased abundance of asclepin, in Kidney, Cell Line (PMID 33212167)
- [aristolochic acid I affects cellular metabolic process] which results in decreased abundance of betulin, in Kidney, Cell Line (PMID 33212167)
- [aristolochic acid I affects cellular metabolic process] which results in decreased abundance of enalkiren, in Kidney, Cell Line (PMID 33212167)
- [aristolochic acid I affects cellular metabolic process] which results in decreased abundance of Eugenol, in Kidney, Cell Line (PMID 33212167)
- [aristolochic acid I affects cellular metabolic process] which results in decreased abundance of ginsenoside Rh2, in Kidney, Cell Line (PMID 33212167)
- [aristolochic acid I affects cellular metabolic process] which results in decreased abundance of Iloprost, in Kidney, Cell Line (PMID 33212167)
- [aristolochic acid I affects cellular metabolic process] which results in decreased abundance of lupenone, in Kidney, Cell Line (PMID 33212167)
- [aristolochic acid I affects cellular metabolic process] which results in decreased abundance of militarinone C, in Kidney, Cell Line (PMID 33212167)
- [aristolochic acid I affects cellular metabolic process] which results in decreased abundance of pepsinostreptin, in Kidney, Cell Line (PMID 33212167)
- [aristolochic acid I affects cellular metabolic process] which results in increased abundance of 2,2-bis(4-hydroxyphenyl)-1,1,1-trichloroethane, in Kidney, Cell Line (PMID 33212167)
- [aristolochic acid I affects cellular metabolic process] which results in increased abundance of 2-C-methylerythritol 4-phosphate, in Kidney, Cell Line (PMID 33212167)
- [aristolochic acid I affects cellular metabolic process] which results in increased abundance of 2-methylcitric acid, in Kidney, Cell Line (PMID 33212167)
- [aristolochic acid I affects cellular metabolic process] which results in increased abundance of 2-pyrrolecarboxylic acid, in Kidney, Cell Line (PMID 33212167)
- [aristolochic acid I affects cellular metabolic process] which results in increased abundance of 5,6-dimethoxysterigmatocystin, in Kidney, Cell Line (PMID 33212167)
- [aristolochic acid I affects cellular metabolic process] which results in increased abundance of A16886A, in Kidney, Cell Line (PMID 33212167)
- [aristolochic acid I affects cellular metabolic process] which results in increased abundance of aceglutamide, in Kidney, Cell Line (PMID 33212167)
- [aristolochic acid I affects cellular metabolic process] which results in increased abundance of Acetylcarnitine, in Kidney, Cell Line (PMID 33212167)
